GLD-2-GLD-3 complex
Organism: Caenorhabditis elegans
Complex Portal accession: CPX-1214
Also called: GLD-2-GLD-3 polyadenylation complex; GLD-2-GLD-3 RNA polymerase complex

Cytoplasmic poly(A) RNA polymerase complex that adds successive AMP monomers to the 3-prime-end of germ-line-specific RNAs, forming a poly(A) tail, thus switching RNA from a translationally dormant state into a translationally active state. Acts as a regulator of mitosis/meiosis transition and is required to promote entry into meiosis from the mitotic cell cycle.

Gene Ontology: RNA polymerase activity (GO:0097747); RNA polymerase complex (GO:0030880); mRNA processing (GO:0006397); positive regulation of meiosis I (GO:0060903); positive regulation of mitotic nuclear division (GO:0045840)

Components:
magnesium(2+) (CHEBI:18420)
gld-2 (Poly(A) RNA polymerase gld-2, UniProt O17087)
gld-3 (Defective in germ line development protein 3, UniProt Q95ZK7)

EC: 2.7.7.19
PDB structures: 4zrl
Evidence: physical interaction evidence used in manual assertion (ECO:0000353); intact:EBI-3891444
References: PMID 26124149, PMID 20823118, PMID 15454534, PMID 12239571